Reaction: Periplasmic lipopolysaccharide group O:58 with a long O antigen polysaccharide [side 1] = Periplasmic lipopolysaccharide group O:58 with a long O antigen polysaccharide [side 2]
Mass and charge balanced. Transport between compartments.
Compounds:
- Periplasmic lipopolysaccharide group O:58 with a long O antigen polysaccharide (MNXM1092175; biggM:LPS58__L)

The same reaction in each source database:
- BiGG: Periplasmic lipopolysaccharide group O:58 with a long O antigen polysaccharide [model boundary] = Periplasmic lipopolysaccharide group O:58 with a long O antigen polysaccharide [extracellular]
- BiGG: Periplasmic lipopolysaccharide group O:58 with a long O antigen polysaccharide [extracellular] = Periplasmic lipopolysaccharide group O:58 with a long O antigen polysaccharide [periplasm]

Names: Lipopolysaccharide with a long O-antigenconsisting of 15 repeat unitsgroup O:58 export; Lipopolysaccharide with long O-antigen consisting of 25 repeat units group O:58 lpt translocase via ATP binding cassette

Source identifiers: BiGG EX_LPS58__L_e, BiGG LPS58TL
MetaNetX MNXR156555
